MNXR114302: propanoyl-CoA:enzyme N6-(dihydrolipoyl)lysine S-propanoyltransferase

Reaction: propanoyl-CoA (MNXM1364266) + Enzyme N6-(dihydrolipoyl)lysine (MNXM731216) = Enzyme N6-(S-propyldihydrolipoyl)lysine (MNXM164758) + CoA (MNXM727276)
Not balanced or not checked.
Compounds:
- propanoyl-CoA (MNXM1364266; chebi:57392), C24H36N7O17P3S, charge -4, SMILES CCC(=O)SCCNC(=O)CCNC(=O)[C@H](O)C(C)(C)COP(=O)([O-])OP(=O)([O-])OC[C@H]1O[C@@H](N2C=NC3=C2N=CN=C3N)[C@H](O)[C@@H]1OP(=O)([O-])[O-]
- Enzyme N6-(dihydrolipoyl)lysine (MNXM731216; keggC:C15973), C8H16NOS2*, charge 0, SMILES [*]NC(=O)CCCC[C@@H](S)CCS
- Enzyme N6-(S-propyldihydrolipoyl)lysine (MNXM164758; keggC:C21018), C11H20NO2S2*, charge 0, SMILES [*]NC(=O)CCCC[C@@H](S)CCSC(=O)CC
- CoA (MNXM727276; chebi:57287), C21H32N7O16P3S, charge -4, SMILES CC(C)(COP(=O)([O-])OP(=O)([O-])OC[C@H]1O[C@@H](N2C=NC3=C2N=CN=C3N)[C@H](O)[C@@H]1OP(=O)([O-])[O-])[C@@H](O)C(=O)NCCC(=O)NCCS
EC numbers: 2.3.1.168 (dihydrolipoyllysine-residue (2-methylpropanoyl)transferase)

The same reaction in each source database:
- KEGG R10998 (propanoyl-CoA:enzyme N6-(dihydrolipoyl)lysine S-propanoyltransferase): Propanoyl-CoA + Enzyme N6-(dihydrolipoyl)lysine <=> CoA + Enzyme N6-(S-propyldihydrolipoyl)lysine
